TFR2: pathway-derived functional interactions
Reactome functional interaction network. Organism: Homo sapiens.

- TFR2 is acted on by [expression control] GATA1, TAL1.
- TFR2 is functionally linked, without direction, to [same complex, shared input] TF.